EC 2.7.1.67: 1-phosphatidylinositol 4-kinase (BRENDA) (part 1 of 7)
Reaction: ATP + 1-phosphatidyl-1D-myo-inositol = ADP + 1-phosphatidyl-1D-myo-inositol 4-phosphate
Class: Transferases > Transferring phosphorus-containing groups > Phosphotransferases with an alcohol group as acceptor
Synonyms: 1-phosphatidyl-1D-myo-inositol 4-phosphotransferase, 56 kDa type II PtdIns 4-kinase, alpha type II PI 4-kinase, AtPI4KIIIalpha1, AtPI4KIIIbeta1, AtPI4KIIIbeta2, beta type II PI 4-kinase, beta-type phosphatidylinositol 4-kinase, kinase, phosphatidylinositol (phosphorylating), Lsb6, Lsb6p, phosphatidyl-inositol 4-kinase type IIIalpha, phosphatidylinositol 4-kinase, phosphatidylinositol 4-kinase beta, phosphatidylinositol 4-kinase beta1, phosphatidylinositol 4-kinase IIalpha, phosphatidylinositol 4-kinase III alpha, phosphatidylinositol 4-kinase IIIbeta, phosphatidylinositol 4-kinase IIIbeta,, phosphatidylinositol 4-kinase type IIalpha, phosphatidylinositol 4-kinase type IIbeta, phosphatidylinositol 4-kinase type-III alpha, phosphatidylinositol kinase, phosphatidylinositol-4-kinase type II alpha, PI 4-kinase, PI 4-kinase type IIalpha, PI kinase, PI-4 kinase, PI4-kinase, PI4K, PI4K beta, PI4K2, PI4K230, PI4K55, PI4K92, PI4KA, PI4KB, PI4Kbeta, PI4Kbeta1, PI4KII, PI4KIIalpha, PI4KIIbeta, PI4KIII-beta, PI4KIIIalpha, PI4KIIIbeta, Pik1, Pik1p, PIK230, Pik2p, Pik4ca, PIK4IIalpha, PIK4IIbeta, PIK4IIIalpha, PIK4IIIbeta, PIK55, PIKCB, PtdIns 4-kinase, PtdIns 4-kinase beta, PtdIns4KIIalpha, Stt4p, type II phosphatidylinositol 4-kinase, type II phosphatidylinositol kinase, type II phosphoinositide 4-kinase, type II PI 4-kinase enzyme, type II PI4Kalpha, type II PtdIns 4-kinase, type IIalpha phosphatidylinositol 4-kinase, type III alpha phosphatidylinositol 4-kinase, type III phosphatidylinositol 4-kinase alpha, type III phosphatidylinositol 4-kinase beta, type III PI 4-kinase beta, type III PI4K, type III PI4Kbeta, type-II PI4K, type-III phosphatidylinositol 4-kinase beta1, type-III phosphatidylinositol 4-kinase beta2, type-III PI4K
KEGG pathways: Inositol phosphate metabolism
MetaCyc pathways: 3-phosphoinositide biosynthesis; D-myo-inositol (1,4,5)-trisphosphate biosynthesis

Protein in Homo sapiens: studied in [Walker 1988, Vogel 1986, Graziani 1992, Nishioka 1990, Suga 1987, Buckley 1977, Jenkins 1991, Wetzker 1991, Kanoh 1990, Heilmeyer 2003, Waugh 2003a, Prajda 1995, Waugh 2003b, Souza 2004, Balla 2005, Pizarro-Cerda 2007, Kakuk 2006, Szivak 2006, Toth 2006, Waugh 2006, Jeganathan 2007, Minogue 2006, Xiong 2007, Delang 2012, Szentpetery 2011]; studied in [Moessinger 2012, Jung 2011, Yang 2012, Berger 2011, Banerji 2010, Jovic 2012, Bianco 2012, Altan-Bonnet 2012, Graham 2011, Sinha 2013, Rutaganira 2016, Harak 2014, Ryder 2013, Arita 2017, Sala 2016, Mohamed 2020, Sengupta 2019, Alli-Balogun 2016, Daboussi 2017]; PI4KB (Q9UBF8) [Suer 2001, Mejdrova 2017, Chalupska 2017, Chalupska 2019]; PI4K2B (Q8TCG2) [Wei 2002, Balla 2002, Srivastava 2005]; recombinant [Wu 2004]; four isozymes PI4KIIIalpha and PI4KIIIbeta, and PI4KIIalpha and PI4KIIbeta [Waugh 2012]; isozyes PI4KA and PI4KB [Tai 2011]; PI4K2B (Q8TCG2), PI4K2A (Q9BTU6) [Klima 2015]; PI4K2A (Q9BTU6) [Baumlova 2014]
Natural substrates and products in Homo sapiens: ATP + 1-phosphatidyl-1D-myo-inositol -> ADP + 1-phosphatidyl-1D-myo-inositol 4-phosphate (regulation by Ca2+ may act as a negative feedback system) [Suga 1987]; ATP + 1-phosphatidyl-1D-myo-inositol -> ADP + 1-phosphatidyl-1D-myo-inositol 4-phosphate (PI4K92 is a key enzyme regulating Golgi disintegration/reorganization during mitosis probably via phosphorylation by cyclin-dependent kinases on well-defined sites. PI4K55 is involved in the production of second messengers, diacylglycerol and inositol 1,4,5-triphosphate at the plasma membrane, moreover, in the endocytotic pathway in the cytoplasm) [Heilmeyer 2003]; ATP + 1-phosphatidyl-1D-myo-inositol -> ADP + 1-phosphatidyl-1D-myo-inositol 4-phosphate (enzyme is involved in the regulation of endosomal membrane traffic in mammalian cells) [Balla 2002]; ATP + 1-phosphatidyl-1D-myo-inositol -> ADP + 1-phosphatidyl-1D-myo-inositol 4-phosphate (type II PtdIns 4-kinase plays a role in lymphocyte infiltration to the sites of inflammation) [Srivastava 2005]; ATP + 1-phosphatidyl-1D-myo-inositol -> ADP + 1-phosphatidyl-1D-myo-inositol 4-phosphate (plasma membrane PI4KII is a target of amyloid beta proteins in the pathogenesis of Alzheimers disease) [Wu 2004]; ATP + 1-phosphatidyl-1D-myo-inositol -> ADP + 1-phosphatidyl-1D-myo-inositol 4-phosphate (various PI4Ks regulate phosphatidylinositol 4-phosphate synthesis in distinct cellular compartments) [Balla 2005]; ATP + 1-phosphatidyl-1D-myo-inositol -> ADP + 1-phosphatidyl-1D-myo-inositol 4-phosphate [Delang 2012, Szentpetery 2011, Waugh 2012, Moessinger 2012, Berger 2011, Banerji 2010, Bianco 2012, Altan-Bonnet 2012, Graham 2011, Klima 2015, Sinha 2013, Baumlova 2014, Rutaganira 2016, Harak 2014, Ryder 2013, Arita 2017, Sala 2016, Mohamed 2020, Sengupta 2019, Mejdrova 2017, Chalupska 2017, Alli-Balogun 2016, Daboussi 2017, Chalupska 2019]; the 3A protein from multiple picornaviruses, ncluding Aichi virus, bovine kobuvirus, CVB, HRV14, poliovirus, associates with isozyme PI4KIIIbeta and ACBD3 [Delang 2012]; E3 ubiquitin ligase Itch is a binding partner and regulator of PI4KIIalpha function. Itch directly associates with and ubiquitinates PI4KIIa [Moessinger 2012]; PI4KB does not interact with NS5A in hepatitis C virus-infected cells [Tai 2011]; PI4KIIbeta is associated with Hsp90 [Altan-Bonnet 2012]
Substrates and products in Homo sapiens: ATP + 1-phosphatidyl-1D-myo-inositol -> ADP + 1-phosphatidyl-1D-myo-inositol 4-phosphate [Walker 1988, Vogel 1986, Graziani 1992, Nishioka 1990, Suga 1987, Buckley 1977, Jenkins 1991, Wetzker 1991, Kanoh 1990, Heilmeyer 2003, Suer 2001, Waugh 2003a, Wei 2002, Balla 2002, Prajda 1995, Srivastava 2005, Balla 2005, Pizarro-Cerda 2007, Kakuk 2006, Toth 2006, Waugh 2006, Jeganathan 2007]
Cofactors in Homo sapiens: ATP [Pizarro-Cerda 2007, Kakuk 2006, Toth 2006, Waugh 2006, Jeganathan 2007, Delang 2012, Szentpetery 2011, Waugh 2012, Moessinger 2012, Berger 2011, Banerji 2010, Bianco 2012, Altan-Bonnet 2012, Graham 2011]
Metals and ions in Homo sapiens: Mg2+ (less than 1 mM is required) [Walker 1988]; Mg2+ (absolute requirement) [Suga 1987]; Mg2+ (optimal activation at 10 mM) [Wetzker 1991]; Mn2+ (optimal activation at 0.5 mM) [Wetzker 1991]; Mg2+ (required, optimal concentrations for mPIK-I and mPIK-III at 5-10 mM, optimal concentration for cPIK-I and cPIK-II is 20-40 mM) [Kanoh 1990]; Mg2+ (activity stimulation by 0.5 mM) [Waugh 2006]; Mg2+ (required) [Delang 2012, Szentpetery 2011, Waugh 2012, Moessinger 2012, Berger 2011, Banerji 2010, Bianco 2012, Altan-Bonnet 2012, Graham 2011]
Activators (+) in Homo sapiens: histone (stimulates) [Vogel 1986]; phosvitin (stimulates) [Vogel 1986]; poly(L-lysine) (stimulates) [Vogel 1986]; Polyarginine (stimulates) [Vogel 1986]; spermidine (half-maximal stimulation at 1.5 mM) [Vogel 1986]; Dimethylsulfoxide (1.0%, activation to 160% of the original activity) [Jenkins 1991]; heparin (0.01 mM, activation to 116% of the orginal activity) [Jenkins 1991]; spermine (2.0 mM, activation to 121% of the original activity) [Jenkins 1991]; Triton X-100 (inhibits activity of mPIK-I but rather weakly enhances mPIK-III activity) [Kanoh 1990]; Triton X-100 (optimal concentration is 0.1%) [Suer 2001]; dichlorodiphenyltrichloroethane (i.e. DDT, 0.01 mM enhances activity but no changes are observed by lower concentration, membrane associated enzyme) [Souza 2004]; heptachlor (0.0001 mM enhances activity by 88%, 0.01 mM enhances activity by 52%, membrane associated enzyme) [Souza 2004]; M7 analogue of mastoparan (0.02 mM) [Waugh 2006]; mastoparan (0.01 mM, 3-4fold increase of activity) [Waugh 2006]; eukaryotic protein translation elongation factor 1 alpha 2 (up to a 2fold molar excess of recombinant eEF1A2 is required to maximally increase PI4KIIIbeta activity) [Jeganathan 2007]; amyloid beta31-34 (fragment of amyloid beta, blocks amyloid beta1-42-induced inhibition of type II phosphatidylinositol 4-kinase activity) [Xiong 2007]; amyloid beta32-34 (fragment of amyloid beta, blocks amyloid beta1-42-induced inhibition of type II phosphatidylinositol 4-kinase activity. 50% protection at around 1 nM) [Xiong 2007]; amyloid beta32-35 (fragment of amyloid beta, blocks amyloid beta1-42-induced inhibition of type II phosphatidylinositol 4-kinase activity) [Xiong 2007]; amyloid34-32, fragment of amyxloid beta with reversed amino acid sequence, shows no protective effects on the inhibition of type II phosphatidylinositol 4-kinase activity [Xiong 2007]; elevated phosphatidylinositol kinase activity in Rous sarcoma virus-transformed and in Eppstein Barr virus-infected cells [Delang 2012]; neuronal calcium sensor 1 (Golgi-localized isozyme PI4KIIIbeta can be activated by protein kinase D phosphorylation, and also through interactions with neuronal calcium sensor 1) [Waugh 2012]; NS5A (stimulates phosphatidylinositol 4-phosphate production in vivo and enhances PI4KA kinase activity in vitro, but not other viral proteins from hepatitis C virus, overview) [Berger 2011]; 4-[9-(3,4-dimethoxyphenyl)-2-methyl-6-[[2-(morpholin-4-yl)ethyl]amino]-9H-purin-8-yl]benzaldehyde (138% residual activity at 0.01 mM) [Sala 2016]
Activators (+) in Homo sapiens: 4-[9-(3,4-dimethoxyphenyl)-2-methyl-6-[[2-(morpholin-4-yl)ethyl]amino]-9H-purin-8-yl]phenol (125% residual activity at 0.01 mM) [Sala 2016]; 9-(3,4-dimethoxyphenyl)-2,8-dimethyl-N-[2-(morpholin-4-yl)ethyl]-9H-purin-6-amine (126% residual activity at 0.01 mM) [Sala 2016]; 9-(3,4-dimethoxyphenyl)-2-methyl-N-[2-(morpholin-4-yl)ethyl]-8-(4-phenoxyphenyl)-9H-purin-6-amine (112% activity at 0.01 mM) [Sala 2016]; [4-[9-(3,4-dimethoxyphenyl)-2-methyl-6-[[2-(morpholin-4-yl)ethyl]amino]-9H-purin-8-yl]phenyl]methanol (103% residual activity at 0.01 mM) [Sala 2016]; 2-[[(2-methoxyphenyl)methyl]amino]-2-oxoethyl 2-(furan-2-yl)quinoline-4-carboxylate [Sengupta 2019]; 4-[4-[(2-oxo-2,3-dihydro-1H-indol-5-yl)sulfonyl]piperazin-1-yl]benzaldehyde [Sengupta 2019]
Inhibitors (-) in Homo sapiens: adenosine (IC50: 0.09 mM) [Walker 1988]; ADP [Walker 1988, Vogel 1986]; AMP [Walker 1988, Vogel 1986]; Ca2+ (inhibits in the presence of Mg2+) [Walker 1988]; 2'-dATP [Vogel 1986]; 3'-dATP [Vogel 1986]; 8-bromo-ATP [Vogel 1986]; adenosine [Vogel 1986, Graziani 1992, Nishioka 1990, Wetzker 1991, Suer 2001]; cAMP [Vogel 1986]; GTP [Vogel 1986]; N6-dimethylamine-adenosine 5'-triphosphate [Vogel 1986]; phosphatidylinositol 4,5-bisphosphate (50% inhibition when added in equimolar amounts to phosphatidylinositol) [Graziani 1992]; 2,3-Dihydroxybenzaldehyde [Nishioka 1990]; Formycin A [Nishioka 1990]; orobol [Nishioka 1990]; Toyocamycin (IC50 is 0.0033 mg/ml) [Nishioka 1990]; 5'-AMP (0.5 mM, 10% inhibition) [Buckley 1977]; adenosine (0.5 mM, 67% inhibition) [Buckley 1977]; ADP (0.5 mM, 58% inhibition) [Buckley 1977]; Caffeine (6.5 mM, 18% inhibition) [Buckley 1977]; cAMP (0.5 mM, 32% inhibition) [Buckley 1977]; GDP (0.5 mM, 4% inhibition) [Buckley 1977]; theophylline (2 mM, 21% inhibition) [Buckley 1977]; PCMB (0.01 mM, 74% inhibition) [Jenkins 1991]; Ca2+ (inhibition depends in Ca2+ concentration) [Wetzker 1991]; Co2+ [Wetzker 1991]; Fe2+ [Wetzker 1991]; Ni2+ [Wetzker 1991]; ADP (inhibition of mPIK-I and mPIK-III) [Kanoh 1990]; arachidonic acid (0.5 mg/ml, 91.3% inhibition of mPIK-III) [Kanoh 1990]; phosphatidylserine (0.5 mg/ml, 64.3% inhibition of mPIK-III) [Kanoh 1990]; sodium cholate (inhibits activity of both mPIK-I and mPIK-III) [Kanoh 1990]; Triton X-100 (inhibits activity of mPIK-I but rather weakly enhances mPIK-III activity) [Kanoh 1990]; Wortmannin (IC50: about 300 nM) [Suer 2001]; quercetin (IC50: 0.004 mM) [Prajda 1995]; resveratrol (inhibition of PtdIns 4-kinase activity by resveratrol/phenylarsine oxide reduces Jurkat cell adhesion to matrigel/fibronectin coated surfaces) [Srivastava 2005]; amyloid beta protein (pathophysiological concentrations of amyloid beta proteins directly inhibit. Abeta25-35 inhibits in a non-competitive manner. Inhibition by 10 nM Abeta25-35 is reversible) [Wu 2004]; Phenylarsine oxide (partial inhibition at 0.01 mM) [Toth 2006]; PIK93 (90% inhibition at 250 nM) [Toth 2006]; Wortmannin (0.01 mM, significant inhibition) [Toth 2006]; Wortmannin (0.0002 mM) [Jeganathan 2007]; Phenylarsine oxide (0.1 mM, strong imhibition) [Minogue 2006]; amyloid beta (amino acids 1-42, inhibits type II phosphatidylinositol 4-kinase and enhances glutamate toxicity) [Xiong 2007]; 2-amino-1-(isopropylsulfonyl)-6-benzimidazole phenylketone oxime (i.e. enviroxime, inhibitor of the in vitro replication of rhinoviruses and enteroviruses, inhibits hepatitis C virus subgenomic replicon replication) [Delang 2012]
Inhibitors (-) in Homo sapiens: Cpd 6 [Delang 2012]; N-(5-[4-chloro-3-[(2-hydroxyethyl)sulfamoyl]phenyl]-4-methyl-1,3-thiazol-2-yl)acetamide (i.e. PIK93, a phenylthiazole) [Delang 2012]; tert-butyl N-[[8-(2-chlorophenyl)-4,5-dihydro[1,3]thiazolo[4,5-h]quinazolin-2-yl]carbamoyl]-beta-alaninate (i.e. Inhibitor A) [Delang 2012]; [5-(4-[[4-(morpholin-4-yl)phenyl]amino]quinazolin-6-yl)furan-2-yl]methanol (i.e. AL-9) [Delang 2012]; some anti-viral molecules are isoform selective phosphatidylinositol 4-kinase inhibitors. Isozymes PI4KIIalpha and PI4KIIbeta are wortmannin-insensitive [Waugh 2012]; cholesterol (cholesterol sensitivity of PI4KIIalpha) [Banerji 2010]; PIK93 [Jovic 2012, Rutaganira 2016, Sala 2016, Mejdrova 2017]; [5-(4-[[4-(morpholin-4-yl)phenyl]amino]quinazolin-6-yl)furan-2-yl]methanol (i.e. AL-9, a 4-anilino quinazoline, inhibits purified PI4KIIIalpha and, to a lesser extent, PI4KIIIbeta, and inhibits PI4KIIIalpha in vivo) [Bianco 2012]; MDL-860 (irreversible inhibition. MDL-860 only affects in vivo isoform PI4KB activity) [Arita 2017]; MDL-860 does not affect in vitro isoform PI4KB activity [Arita 2017]; T-00127-HEV1 (about 80% residual activity at 0.001 mM) [Arita 2017]; 1-[3-[9-(3,4-dimethoxyphenyl)-8-methyl-6-[[2-(morpholin-4-yl)ethyl]amino]-9H-purin-2-yl]phenyl]-2-methylpropan-1-one (16% residual activity at 0.01 mM) [Sala 2016]; 2-(3-chlorophenyl)-9-(3,4-dimethoxyphenyl)-8-methyl-N-[2-(morpholin-4-yl)ethyl]-9H-purin-6-amine (67% residual activity at 0.01 mM) [Sala 2016]; 3-(3,4-dimethoxyphenyl)-2,5-dimethyl-N-[2-(morpholin-4-yl)ethyl]pyrazolo[1,5-a]pyrimidin-7-amine [Sala 2016, Mejdrova 2017]; 3-(3,4-dimethoxyphenyl)-5-methyl-N-[2-(morpholin-4-yl)ethyl]-3H-[1,2,3]triazolo[4,5-d]pyrimidin-7-amine (31% residual activity at 0.01 mM) [Sala 2016]; 3-(3,4-dimethoxyphenyl)-N-[2-(morpholin-4-yl)ethyl]-3H-[1,2,3]triazolo[4,5-d]pyrimidin-7-amine (41% residual activity at 0.01 mM) [Sala 2016]; 4-[9-(3,4-dimethoxyphenyl)-2-methyl-6-[[2-(morpholin-4-yl)ethyl]amino]-9H-purin-8-yl]benzonitrile (97% residual activity at 0.01 mM) [Sala 2016]; 4-[9-(3,4-dimethoxyphenyl)-8-methyl-6-[[2-(morpholin-4-yl)ethyl]amino]-9H-purin-2-yl]benzonitrile (97% residual activity at 0.01 mM) [Sala 2016]; 4-[9-(3,4-dimethoxyphenyl)-8-methyl-6-[[2-(morpholin-4-yl)ethyl]amino]-9H-purin-2-yl]phenol (18% residual activity at 0.01 mM) [Sala 2016]; 7-(3,4-dimethoxyphenyl)-N-[2-(morpholin-4-yl)ethyl]-7H-pyrrolo[2,3-d]pyrimidin-4-amine (74% residual activity at 0.01 mM) [Sala 2016]; 8-(cyclohex-3-en-1-yl)-9-(3,4-dimethoxyphenyl)-2-methyl-N-[2-(morpholin-4-yl)ethyl]-9H-purin-6-amine (75% residual activity at 0.01 mM) [Sala 2016]
Inhibitors (-) in Homo sapiens: 8-bromo-9-(3,4-dimethoxyphenyl)-2-methyl-N-[2-(morpholin-4-yl)ethyl]-9H-purin-6-amine (17% residual activity at 0.01 mM) [Sala 2016]; 8-cyclohexyl-9-(3,4-dimethoxyphenyl)-2-methyl-N-[2-(morpholin-4-yl)ethyl]-9H-purin-6-amine (79% residual activity at 0.01 mM) [Sala 2016]; 9-(3,4-dimethoxyphenyl)-2,8-dimethyl-N-[2-(morpholin-4-yl)ethyl]-5,9-dihydro-4H-purin-6-amine (14% residual activity at 0.01 mM) [Sala 2016]; 9-(3,4-dimethoxyphenyl)-2-(4-fluorophenyl)-8-methyl-N-[2-(morpholin-4-yl)ethyl]-9H-purin-6-amine (66% residual activity at 0.01 mM) [Sala 2016]; 9-(3,4-dimethoxyphenyl)-2-ethynyl-8-methyl-N-[2-(morpholin-4-yl)ethyl]-9H-purin-6-amine (18% residual activity at 0.01 mM) [Sala 2016]; 9-(3,4-dimethoxyphenyl)-2-iodo-8-methyl-N-[2-(morpholin-4-yl)ethyl]-9H-purin-6-amine (33% residual activity at 0.01 mM) [Sala 2016]; 9-(3,4-dimethoxyphenyl)-2-methoxy-8-methyl-N-[2-(morpholin-4-yl)ethyl]-9H-purin-6-amine (15% residual activity at 0.01 mM) [Sala 2016]; 9-(3,4-dimethoxyphenyl)-2-methyl-N-[2-(morpholin-4-yl)ethyl]-8-(3-phenylprop-1-yn-1-yl)-9H-purin-6-amine (96% residual activity at 0.01 mM) [Sala 2016]; 9-(3,4-dimethoxyphenyl)-2-methyl-N-[2-(morpholin-4-yl)ethyl]-8-(propan-2-yl)-9H-purin-6-amine (65% residual activity at 0.01 mM) [Sala 2016]; 9-(3,4-dimethoxyphenyl)-2-methyl-N-[2-(morpholin-4-yl)ethyl]-8-(thiophen-3-yl)-9H-purin-6-amine (94% residual activity at 0.01 mM) [Sala 2016]; 9-(3,4-dimethoxyphenyl)-2-methyl-N-[2-(morpholin-4-yl)ethyl]-8-(trifluoromethyl)-9H-purin-6-amine (99% residual activity at 0.01 mM) [Sala 2016]; 9-(3,4-dimethoxyphenyl)-2-methyl-N-[2-(morpholin-4-yl)ethyl]-9H-purin-6-amine (26% residual activity at 0.01 mM) [Sala 2016]; 9-(3,4-dimethoxyphenyl)-8-(4-fluorophenyl)-2-methyl-N-[2-(morpholin-4-yl)ethyl]-9H-purin-6-amine (78% residual activity at 0.01 mM) [Sala 2016]; 9-(3,4-dimethoxyphenyl)-8-iodo-2-methyl-N-[2-(morpholin-4-yl)ethyl]-9H-purin-6-amine (38% residual activity at 0.01 mM) [Sala 2016]; 9-(3,4-dimethoxyphenyl)-8-methoxy-2-methyl-N-[2-(morpholin-4-yl)ethyl]-9H-purin-6-amine (86% residual activity at 0.01 mM) [Sala 2016]; 9-(3,4-dimethoxyphenyl)-8-methyl-6-[[2-(morpholin-4-yl)ethyl]amino]-9H-purine-2-carbonitrile (24% residual activity at 0.01 mM) [Sala 2016]; 9-(3,4-dimethoxyphenyl)-8-methyl-N-[2-(morpholin-4-yl)ethyl]-2-(3-phenylprop-1-yn-1-yl)-9H-purin-6-amine (58% residual activity at 0.01 mM) [Sala 2016]; 9-(3,4-dimethoxyphenyl)-8-methyl-N-[2-(morpholin-4-yl)ethyl]-2-(pyridin-3-yl)-9H-purin-6-amine (36% residual activity at 0.01 mM) [Sala 2016]
Inhibitors (-) in Homo sapiens: 9-(3,4-dimethoxyphenyl)-8-methyl-N-[2-(morpholin-4-yl)ethyl]-2-(thiophen-3-yl)-9H-purin-6-amine (46% residual activity at 0.01 mM) [Sala 2016]; 9-(3,4-dimethoxyphenyl)-8-methyl-N-[2-(morpholin-4-yl)ethyl]-9H-purin-6-amine (13% residual activity at 0.01 mM) [Sala 2016]; 9-(3,4-dimethoxyphenyl)-8-methyl-N6-[2-(morpholin-4-yl)ethyl]-9H-purine-2,6-diamine (25% residual activity at 0.01 mM) [Sala 2016]; N-[3-[9-(3,4-dimethoxyphenyl)-8-methyl-6-[[2-(morpholin-4-yl)ethyl]amino]-9H-purin-2-yl]phenyl]acetamide (14% residual activity at 0.01 mM) [Sala 2016]; T-00127-HEV1 [Sala 2016, Mejdrova 2017]; [9-(3,4-dimethoxyphenyl)-2-methyl-6-[[2-(morpholin-4-yl)ethyl]amino]-9H-purin-8-yl]methanol (62% residual activity at 0.01 mM) [Sala 2016]; (2-bromo-4,5-dimethoxyphenyl)(6,7-dimethoxyisoquinolin-1-yl)methanone (about 80% residual activity at 0.01 mM) [Sengupta 2019]; 1,10-phenanthroline-5,6-dione (about 35% residual activity at 0.01 mM) [Sengupta 2019]; 1,6-dimethyl-3-propylpyrimido[5,4-e][1,2,4]triazine-5,7(1H,6H)-dione (about 65% residual activity at 0.01 mM) [Sengupta 2019]; 2-[5-(1,3-benzodioxol-5-yl)-1,2,4-oxadiazol-3-yl]pyridine (about 18% residual activity at 0.01 mM) [Sengupta 2019]; 3-(4-methylphenyl)-5H-indeno[1,2-c]pyridazin-5-one (about 55% residual activity at 0.01 mM) [Sengupta 2019]; 4-(quinoxalin-2-yl)phenyl furan-2-carboxylate (about 75% residual activity at 0.01 mM) [Sengupta 2019]; methyl N-[[(4-butyl-2-oxo-2H-1-benzopyran-7-yl)oxy]acetyl]-5-hydroxy-L-tryptophanate [Sengupta 2019]; N'-(4-methoxybenzoyl)pyridine-2-carbohydrazide (about 20% residual activity at 0.01 mM) [Sengupta 2019]; N'-[(4-methoxybenzoyl)oxy]pyridine-2-carboximidamide (about 30% residual activity at 0.01 mM) [Sengupta 2019]; N-(1H-benzimidazol-2-yl)-2-methoxybenzamide (about 65% residual activity at 0.01 mM) [Sengupta 2019]; N-(2,3-dihydro-1,4-benzodioxin-6-yl)-2-[[5-(3,4,5-trimethoxyphenyl)-1,3,4-oxadiazol-2-yl]sulfanyl]acetamide (about 40% residual activity at 0.01 mM) [Sengupta 2019]; N-[5-[4-(dimethylamino)phenyl]-3-oxo-2,3-dihydro-1H-pyrazol-4-yl]pyridine-2-carboxamide (about 95% residual activity at 0.01 mM) [Sengupta 2019]; N-[[(4-butyl-2-oxo-2H-1-benzopyran-7-yl)oxy]acetyl]-5-hydroxy-L-tryptophan (about 20% residual activity at 0.01 mM) [Sengupta 2019]; propan-2-yl N-[[(4-butyl-2-oxo-2H-1-benzopyran-7-yl)oxy]acetyl]-5-hydroxy-L-tryptophanate [Sengupta 2019]; (1-((5-(6-chloro-8-(((2-ethylpyridin-4-yl)methyl)amino)-2-methylimidazo[1,2-b]pyridazin-3-yl)-2-methoxyphenyl)sulfonyl)-piperidin-4-yl)methanol [Mejdrova 2017]

References:
[Walker 1988] Walker, D.H.; Dougherty, N.; Pike, L.J. Purification and characterization of a phosphatidylinositol kinase from A431 cells (1988), Biochemistry, 27, 6504-6511.
[Vogel 1986] Vogel, S.; Hoppe, J. Polyamines stimulate the phosphorylation of phosphatidylinositol in membranes from A431 cells (1986), Eur. J. Biochem., 154, 253-257.
[Graziani 1992] Graziani, A.; Ling, L.E.; Endemann, G.; Carpenter, C.L.; Cantley, L.C. Purification and characterization of human erythrocyte phosphatidylinositol 4-kinase. Phosphatidylinositol 4-kinase and phosphatidylinositol 3-monophosphate 4-kinase are distinct enzymes (1992), Biochem. J., 284, 39-45.
[Nishioka 1990] Nishioka, H.; Sawa, T.; Hamada, M.; Shimura, N.; Imoto, M.; Umezawa, K. Inhibition of phosphatidylinositol kinase by toyocamycin (1990), J. Antibiot., 43, 1586-1589.
[Suga 1987] Suga, K.; Kambayashi, J.; Tsujinaka, T.; Sakon, M.; Mori, T. Properties of phosphatidylinositol kinase of human platelets (1987), Biochem. Int., 15, 769-777.
[Buckley 1977] Buckley, J.T. Properties of human erythrocyte phosphatidylinositol kinase and inhibition by adenosine, ADP and related compounds (1977), Biochim. Biophys. Acta, 498, 1-9.
[Jenkins 1991] Jenkins, G.H.; Subrahmanyam, G.; Anderson, R.A. Purification and reconstitution of phosphatidylinositol 4-kinase from human erythrocytes (1991), Biochim. Biophys. Acta, 1080, 11-18.
[Wetzker 1991] Wetzker, R.; Klinger, R.; Hsuan, J.; Fry, M.J.; Kauffmann-Zeh, A.; Müller, E.; Frunder, H.; Waterfield, M. Purification and characterization of phosphatidylinositol 4-kinase from human erythrocyte membranes (1991), Eur. J. Biochem., 200, 179-185.
[Kanoh 1990] Kanoh, H.; Banno, Y.; Hirata, M.; Nozawa, Y. Partial purification and characterization of phosphatidylinositol kinases from human platelets (1990), Biochim. Biophys. Acta, 1046, 120-126.
[Heilmeyer 2003] Heilmeyer, L.Jr.; Vereb, G.Jr.; Vereb, G.; Kakuk, A.; Szivak, I. Mammalian phosphatidylinositol 4-kinases (2003), IUBMB Life, 55, 59-65.
[Suer 2001] Suer, S.; Sickmann, A.; Meyer, H.E.; Herberg, F.W.; Heilmeyer, L.M., Jr. Human phosphatidylinositol 4-kinase isoform PI4K92. Expression of the recombinant enzyme and determination of multiple phosphorylation sites (2001), Eur. J. Biochem., 268, 2099-2106.
[Waugh 2003a] Waugh, M.G.; Minogue, S.; Anderson, J.S.; Balinger, A.; Blumenkrantz, D.; Calnan, D.P.; Cramer, R.; Hsuan, J.J. Localization of a highly active pool of type II phosphatidylinositol 4-kinase in a p97/valosin-containing-protein-rich fraction of the endoplasmic reticulum (2003), Biochem. J., 373, 57-63.
[Wei 2002] Wei, Y.J.; Sun, H.Q.; Yamamoto, M.; Wlodarski, P.; Kunii, K.; Martinez, M.; Barylko, B.; Albanesi, J.P.; Yin, H.L. Type II phosphatidylinositol 4-kinase beta is a cytosolic and peripheral membrane protein that is recruited to the plasma membrane and activated by Rac-GTP (2002), J. Biol. Chem., 277, 46586-46593.
[Balla 2002] Balla, A.; Tuymetova, G.; Barshishat, M.; Geiszt, M.; Balla, T. Characterization of type II phosphatidylinositol 4-kinase isoforms reveals association of the enzymes with endosomal vesicular compartments (2002), J. Biol. Chem., 277, 20041-20050.
[Prajda 1995] Prajda, N.; Singhal, R.L.; Yeh, Y.A.; Olah, E.; Look, K.Y.; Weber, G. Linkage of reduction in 1-phosphatidylinositol 4-kinase activity and inositol 1,4,5-trisphosphate concentration in human ovarian carcinoma cells treated with quercetin (1995), Life Sci., 56, 1587-1593.
[Waugh 2003b] Waugh, M.G.; Minogue, S.; Blumenkrantz, D.; Anderson, J.S.; Hsuan, J.J. Identification and characterization of differentially active pools of type IIalpha phosphatidylinositol 4-kinase activity in unstimulated A431 cells (2003), Biochem. J., 376, 497-503.
[Srivastava 2005] Srivastava, R.; Ratheesh, A.; Gude, R.K.; Rao, K.V.K.; Panda, D.; Subrahmanyam, G. Resveratrol inhibits type II phosphatidylinositol 4-kinase: A key component in pathways of phosphoinositide turn over (2005), Biochem. Pharmacol., 70, 1048-1055.
[Souza 2004] Souza, M.S.; Magnarelli de Potas, G.; Pechen de D'Angelo, A.M. Organophosphorous and organochlorine pesticides affect human placental phosphoinositides metabolism and PI-4 kinase activity (2004), J. Biochem. Mol. Toxicol., 18, 30-36.
[Wu 2004] Wu, B.; Kitagawa, K.; Zhang, N.Y.; Liu, B.; Inagaki, C. Pathophysiological concentrations of amyloid beta proteins directly inhibit rat brain and recombinant human type II phosphatidylinositol 4-kinase activity (2004), J. Neurochem., 91, 1164-1170.
[Balla 2005] Balla, A.; Tuymetova, G.; Tsiomenko, A.; Varnai, P.; Balla, T. A plasma membrane pool of phosphatidylinositol 4-phosphate is generated by phosphatidylinositol 4-kinase type-III alpha: studies with the PH domains of the oxysterol binding protein and FAPP1 (2005), Mol. Biol. Cell, 16, 1282-1295.
[Pizarro-Cerda 2007] Pizarro-Cerda, J.; Payrastre, B.; Wang, Y.J.; Veiga, E.; Yin, H.L.; Cossart, P. Type II phosphatidylinositol 4-kinases promote Listeria monocytogenes entry into target cells (2007), Cell. Microbiol., 9, 2381-2390.
[Kakuk 2006] Kakuk, A.; Friedlaender, E.; Vereb, G.; Kasa, A.; Balla, A.; Balla, T.; Heilmeyer, L.M.; Gergely, P.; Vereb, G. Nucleolar localization of phosphatidylinositol 4-kinase PI4K230 in various mammalian cells (2006), Cytometry A, 69, 1174-1183.
[Szivak 2006] Szivak, I.; Lamb, N.; Heilmeyer, L.M. Subcellular localization and structural function of endogenous phosphorylated phosphatidylinositol 4-kinase (PI4K92) (2006), J. Biol. Chem., 281, 16740-16749.
[Toth 2006] Toth, B.; Balla, A.; Ma, H.; Knight, Z.A.; Shokat, K.M.; Balla, T. Phosphatidylinositol 4-kinase IIIbeta regulates the transport of ceramide between the endoplasmic reticulum and Golgi (2006), J. Biol. Chem., 281, 36369-36377.
[Waugh 2006] Waugh, M.G.; Minogue, S.; Chotai, D.; Berditchevski, F.; Hsuan, J.J. Lipid and peptide control of phosphatidylinositol 4-kinase IIalpha activity on Golgi-endosomal rafts (2006), J. Biol. Chem., 281, 3757-3763.
[Jeganathan 2007] Jeganathan, S.; Lee, J.M. Binding of elongation factor eEF1A2 to phosphatidylinositol 4-kinase beta stimulates lipid kinase activity and phosphatidylinositol 4-phosphate generation (2007), J. Biol. Chem., 282, 372-380.
[Minogue 2006] Minogue, S.; Waugh, M.G.; De Matteis, M.A.; Stephens, D.J.; Berditchevski, F.; Hsuan, J.J. Phosphatidylinositol 4-kinase is required for endosomal trafficking and degradation of the EGF receptor (2006), J. Cell Sci., 119, 571-580.
[Xiong 2007] Xiong, Z.M.; Kitagawa, K.; Nishiuchi, Y.; Kimura, T.; Inagaki, C. Protective effects of Abeta-derived tripeptide, Abeta(32-34), on Abeta(1-42)-induced phosphatidylinositol 4-kinase inhibition and neurotoxicity (2007), Neurosci. Lett., 419, 247-252.
[Delang 2012] Delang, L.; Paeshuyse, J.; Neyts, J. The role of phosphatidylinositol 4-kinases and phosphatidylinositol 4-phosphate during viral replication (2012), Biochem. Pharmacol., 84, 1400-1408.
[Szentpetery 2011] Szentpetery, Z.; Szakacs, G.; Bojjireddy, N.; Tai, A.W.; Balla, T. Genetic and functional studies of phosphatidyl-inositol 4-kinase type IIIalpha (2011), Biochim. Biophys. Acta, 1811, 476-483.
[Waugh 2012] Waugh, M.G. Phosphatidylinositol 4-kinases, phosphatidylinositol 4-phosphate and cancer (2012), Cancer Lett., 325, 125-131.
[Moessinger 2012] Moessinger, J.; Wieffer, M.; Krause, E.; Freund, C.; Gerth, F.; Krauss, M.; Haucke, V. Phosphatidylinositol 4-kinase IIalpha function at endosomes is regulated by the ubiquitin ligase Itch (2012), EMBO Rep., 13, 1087-1094.
[Jung 2011] Jung, G.; Barylko, B.; Lu, D.; Shu, H.; Yin, H.; Albanesi, J.P. Stabilization of phosphatidylinositol 4-kinase type IIbeta by interaction with Hsp90 (2011), J. Biol. Chem., 286, 12775-12784.
[Yang 2012] Yang, N.; Ma, P.; Lang, J.; Zhang, Y.; Deng, J.; Ju, X.; Zhang, G.; Jiang, C. Phosphatidylinositol 4-kinase IIIbeta is required for severe acute respiratory syndrome coronavirus spike-mediated cell entry (2012), J. Biol. Chem., 287, 8457-8467.
[Berger 2011] Berger, K.L.; Kelly, S.M.; Jordan, T.X.; Tartell, M.A.; Randall, G. Hepatitis C virus stimulates the phosphatidylinositol 4-kinase III alpha-dependent phosphatidylinositol 4-phosphate production that is essential for its replication (2011), J. Virol., 85, 8870-8883.
[Banerji 2010] Banerji, S.; Ngo, M.; Lane, C.F.; Robinson, C.A.; Minogue, S.; Ridgway, N.D. Oxysterol binding protein-dependent activation of sphingomyelin synthesis in the Golgi apparatus requires phosphatidylinositol 4-kinase IIalpha (2010), Mol. Biol. Cell, 21, 4141-4150.
[Jovic 2012] Jovic, M.; Kean, M.J.; Szentpetery, Z.; Polevoy, G.; Gingras, A.C.; Brill, J.A.; Balla, T. Two phosphatidylinositol 4-kinases control lysosomal delivery of the Gaucher disease enzyme, beta-glucocerebrosidase (2012), Mol. Biol. Cell, 23, 1533-1545.
[Tai 2011] Tai, A.W.; Salloum, S. The role of the phosphatidylinositol 4-kinase PI4KA in hepatitis C virus-induced host membrane rearrangement (2011), PLoS ONE, 6, e26300.
[Bianco 2012] Bianco, A.; Reghellin, V.; Donnici, L.; Fenu, S.; Alvarez, R.; Baruffa, C.; Peri, F.; Pagani, M.; Abrignani, S.; Neddermann, P.; De Francesco, R. Metabolism of phosphatidylinositol 4-kinase IIIalpha-dependent PI4P is subverted by HCV and is targeted by a 4-anilino quinazoline with antiviral activity (2012), PLoS Pathog., 8, e1002576.
[Altan-Bonnet 2012] Altan-Bonnet, N.; Balla, T. Phosphatidylinositol 4-kinases: hostages harnessed to build panviral replication platforms (2012), Trends Biochem. Sci., 37, 293-302.
[Graham 2011] Graham, T.R.; Burd, C.G. Coordination of Golgi functions by phosphatidylinositol 4-kinases (2011), Trends Cell Biol., 21, 113-121.
[Klima 2015] Klima, M.; Baumlova, A.; Chalupska, D.; Hrebabecky, H.; Dejmek, M.; Nencka, R.; Boura, E. The high-resolution crystal structure of phosphatidylinositol 4-kinase IIbeta and the crystal structure of phosphatidylinositol 4-kinase IIalpha containing a nucleoside analogue provide a structural basis for isoform-specific inhibitor design (2015), Acta Crystallogr. Sect. D, 71, 1555-1563.
[Sinha 2013] Sinha, R.K.; Bojjireddy, N.; Kulkarni, D.; Ratheesh, A.; Chiplunkar, S.V.; Gude, R.; Subrahmanyam, G. Type II phosphatidylinositol 4-kinase beta is an integral signaling component of early T cell activation mechanisms (2013), Biochimie, 95, 1560-1566.
[Baumlova 2014] Baumlova, A.; Chalupska, D.; Rozycki, B.; Jovic, M.; Wisniewski, E.; Klima, M.; Dubankova, A.; Kloer, D.P.; Nencka, R.; Balla, T.; Boura, E. The crystal structure of the phosphatidylinositol 4-kinase IIalpha (2014), EMBO Rep., 15, 1085-1092.
[Rutaganira 2016] Rutaganira, F.U.; Fowler, M.L.; McPhail, J.A.; Gelman, M.A.; Nguyen, K.; Xiong, A.; Dornan, G.L.; Tavshanjian, B.; Glenn, J.S.; Shokat, K.M.; Burke, J.E. Design and structural characterization of potent and selective inhibitors of phosphatidylinositol 4 kinase IIIbeta (2016), J. Med. Chem., 59, 1830-1839.
[Harak 2014] Harak, C.; Radujkovic, D.; Taveneau, C.; Reiss, S.; Klein, R.; Bressanelli, S.; Lohmann, V. Mapping of functional domains of the lipid kinase phosphatidylinositol 4-kinase type III alpha involved in enzymatic activity and hepatitis C virus replication (2014), J. Virol., 88, 9909-9926.
[Ryder 2013] Ryder, P.V.; Vistein, R.; Gokhale, A.; Seaman, M.N.; Puthenveedu, M.A.; Faundez, V. The WASH complex, an endosomal Arp2/3 activator, interacts with the Hermansky-Pudlak syndrome complex BLOC-1 and its cargo phosphatidylinositol-4-kinase type IIalpha (2013), Mol. Biol. Cell, 24, 2269-2284.
[Arita 2017] Arita, M.; Dobrikov, G.; Puerstinger, G.; Galabov, A.S. Allosteric Regulation of Phosphatidylinositol 4-Kinase III Beta by an Antipicornavirus Compound MDL-860 (2017), ACS Infect. Dis., 3, 585-594 .
[Sala 2016] Sala, M.; Koegler, M.; Plackova, P.; Mejdrova, I.; Hrebabecky, H.; Prochazkova, E.; Strunin, D.; Lee, G.; Birkus, G.; Weber, J.; Mertlikova-Kaiserova, H.; Nencka, R. Purine analogs as phosphatidylinositol 4-kinase IIIbeta inhibitors (2016), Bioorg. Med. Chem. Lett., 26, 2706-2712 .
[Mohamed 2020] Mohamed, M.; Gardeitchik, T.; Balasubramaniam, S.; Guerrero-Castillo, S.; Dalloyaux, D.; van Kraaij, S.; Venselaar, H.; Hoischen, A.; Urban, Z.; Brandt, U.; Al-Shawi, R.; Simons, J.P.; Frison, M.; Ngu, L.H.; Callewaert, B.; Spelbrink, H.; Kallemeijn, W.W.; Aerts, J.M.F.G.; Waugh, M.G.; Morava, E.; We, W.e.v. Novel defect in phosphatidylinositol 4-kinase type 2-alpha (PI4K2A) at the membrane-enzyme interface is associated with metabolic cutis laxa (2020), J. Inherit. Metab. Dis., 43, 1382-1391 .
[Sengupta 2019] Sengupta, N.; Jovic, M.; Barnaeva, E.; Kim, D.W.; Hu, X.; Southall, N.; Dejmek, M.; Mejdrova, I.; Nencka, R.; Baumlova, A.; Chalupska, D.; Boura, E.; Ferrer, M.; Marugan, J.; Balla, T. A large scale high-throughput screen identifies chemical inhibitors of phosphatidylinositol 4-kinase type II alpha (2019), J. Lipid Res., 60, 683-693 .
[Mejdrova 2017] Mejdrova, I.; Chalupska, D.; Plackova, P.; Mueller, C.; Sala, M.; Klima, M.; Baumlova, A.; Hrebabecky, H.; Prochazkova, E.; Dejmek, M.; Strunin, D.; Weber, J.; Lee, G.; Matousova, M.; Mertlikova-Kaiserova, H.; Ziebuhr, J.; Birkus, G.; Boura, E.; Nencka, R. Rational design of novel highly potent and selective phosphatidylinositol 4-kinase IIIbeta (PI4KB) inhibitors as broad-spectrum antiviral agents and tools for chemical biology (2017), J. Med. Chem., 60, 100-118 .
[Chalupska 2017] Chalupska, D.; Eisenreichova, A.; Rozycki, B.; Rezabkova, L.; Humpolickova, J.; Klima, M.; Boura, E. Structural analysis of phosphatidylinositol 4-kinase IIIbeta (PI4KB) - 14-3-3 protein complex reveals internal flexibility and explains 14-3-3 mediated protection from degradation in vitro (2017), J. Struct. Biol., 200, 36-44 .
[Alli-Balogun 2016] Alli-Balogun, G.O.; Gewinner, C.A.; Jacobs, R.; Kriston-Vizi, J.; Waugh, M.G.; Minogue, S. Phosphatidylinositol 4-kinase IIbeta negatively regulates invadopodia formation and suppresses an invasive cellular phenotype (2016), Mol. Biol. Cell, 27, 4033-4042 .
[Daboussi 2017] Daboussi, L.; Costaguta, G.; Ghukasyan, R.; Payne, G.S. Conserved role for Gga proteins in phosphatidylinositol 4-kinase localization to the trans-Golgi network (2017), Proc. Natl. Acad. Sci. USA, 114, 3433-3438 .
[Chalupska 2019] Chalupska, D.; Rozycki, B.; Humpolickova, J.; Faltova, L.; Klima, M.; Boura, E. Phosphatidylinositol 4-kinase IIIbeta (PI4KB) forms highly flexible heterocomplexes that include ACBD3, 14-3-3, and Rab11 proteins (2019), Sci. Rep., 9, 567 .